Relations of Homo sapiens KLHL42 in Comparative Toxicogenomics Database, through Pathway Commons

KLHL42 is affected by 17beta-estradiol [PMID 31614463]; 2-deoxy-D-glucose [PMID 33770205]; 2-methylcholine [PMID 21179406]; HC toxin [PMID 33770205]; N(alpha)-methyl-L-tryptophan [PMID 31054353]; Zinc deficiency [PMID 22171008]; acrolein [PMID 32699268]; alpha-pinene [PMID 32699268]; arsenite(3-) [PMID 23974009]; atrazine [PMID 22378314]; benzo[a]pyrene [PMID 19770486, 22316170, 27901495]; bleomycin A2 [PMID 33770205]; butanal [PMID 26079696]; camptothecin [PMID 33770205]; copper(II) oxide [PMID 22077320]; crocidolite asbestos [PMID 29523930]; doxorubicin [PMID 29803840]; entinostat [PMID 27188386]; melphalan [PMID 22363485]; methyl methanesulfonate [PMID 23649840]; ozone [PMID 32699268]; paracetamol [PMID 21420995, 33387578]; trichostatin A [PMID 24935251, 28542535]; urethane [PMID 28818685]; valproic acid [PMID 19101580, 25716160, 25979313].
KLHL42 is affected by volatile organic compound [PMID 32699268]; vorinostat [PMID 27188386].